Organism: Mus musculus
Source: miRTarBase
Content: experimentally tested microRNA to target interactions; genes are those of the organism named

Repressed targets with strong evidence (1):
- Pax6 (paired box 6): Luciferase reporter assay, qRT-PCR, Western blot (site AAAUGGCGGUUAGAAGCACUUC, AAAUGGCGGUUAGAAGCCAGUC); PMID 23843298

microRNA: mmu-miR-295-5p
